(Gal)2 (GalNAc)1 (GlcA)2 (Xyl)1 (Ser)1
KEGG glycan G00159

Properties:
  Mass: 1011.8 (Ser)
  Composition: (Gal)2 (GalNAc)1 (GlcA)2 (Xyl)1 (Ser)1

Pathways:
  Glycosaminoglycan biosynthesis - chondroitin sulfate / dermatan sulfate (map00532)
  Metabolic pathways (map01100)

Modules:
  Glycosaminoglycan biosynthesis, chondroitin sulfate backbone (M00058)

Cross-references:
  GlyTouCan: G09318DC
  JCGGDB: JCGG-STR007926
